MP0274, a Novel DARPin Therapeutic Targeting Human EGFR2 Signaling in Breast Cancer After Prior Trastuzumab and Pertuzumab
A Case of Sustained Tumor Regression With MP0274, a Novel DARPin Therapeutic Targeting Human Epidermal Growth Factor Receptor 2 Signaling, in Metastatic Human Epidermal Growth Factor Receptor 2–Positive Breast Cancer After Prior Trastuzumab and Pertuzumab. Stefanie Fischer, et al. JCO Precis Oncol. 2022;6:e2200006. PMC9666114, F1

MP0274 mechanism of action inhibiting HER2 signaling. MP0274 binding to HER2 inhibits HER2 signaling of the MAPK/AKT pathway and consequent proliferation, as well as of the PI3K pathway preventing induction of apoptosis. Dark blue and light gray represent phosphorylated and dephosphorylated signaling proteins, respectively. HER2, human epidermal growth factor receptor 2; MAPK, mitogen-activated protein kinase; PI3K, phosphatidylinositol 3-kinase.

Automatic matches of the figure's words to Homo sapiens gene names (unchecked): BAD, FOXO3, MTOR, VV
